MNXR130308: NADH peroxidase

Reaction: NADH + lawsone = 2-Hydroxy-hydronaphthoquinone + NAD(+)
Not balanced or not checked.
EC numbers: 1.11.1.1 (NADH peroxidase)

The same reaction in each source database:
- SABIO-RK 11198: NADH + H+ + 2-Hydroxy-1,4-naphthoquinone = NAD+ + 2-Hydroxy-hydronaphthoquinone
